Pathway figure: Phenolic Acids as Antidepressant Agents
Paper: Phenolic Acids as Antidepressant Agents. Maria Lúcia da Silva Cordeiro, et al. Nutrients. 2022 Oct;14(20):4309. PMC9610055, F5
Possible Homo sapiens genes, matched automatically to the figure's text: MAOB, MAOA, SERPINA1, HSPG2, PLCE1, PLCZ1, PLCB1, PLCB2, PLCB3, PLCB4, PLCD1, PLCD3, PLCD4, PLCG1, PLCG2, CAMK4, CAMK2G, CAMK1, CAMK1D, CAMK1G, CAMK2A, CAMK2B, CAMK2D, CREB1, CREB3, CREB5, CREB3L1, CREB3L2, CREB3L3, CREB3L4, CREM, ATF1, ATF2, PRRT2, PRKCA, PRKCB, PRKCD, PRKCE, PRKCG, PRKCH, PRKCI, PRKCQ, PRKCZ, PRKD3, IL6, TNF, ALOX5, BDNF, BDNF-AS

Caption: Possible mechanisms of action for chlorogenic acid (a) and caffeic acid (b) as antidepressants based on preclinical trials. (a) Chlorogenic acid may act by increasing levels of monoamine neurotransmitters as an inhibitor of monoamine oxidase isoform B, reducing neuroinflammation, reducing reactive oxygen species production, and improving host gut health by modulating the microbiota. (b) Caffeic acid has been shown to act through the modulation of α1 adrenergic receptors. Takeda et al. [] suggest that the activation of this receptor, which has a stimulator effect on cell signaling by increasing intracellular phospholipase C (PLC), promotes an increase in Ca2+ concentration, thereby activating Ca2/calmodulin-dependent protein kinase (CAMK) and protein kinase C (PKC). These proteins promote phosphorylation of the cAMP response element-binding protein (CREB). Then, CREB regulates BDNF transcription []. Another action mechanism might be its inhibitory effect on the inflammatory lipoxygenase (5-LO) pathway, which may reduce monoamine neurotransmitter levels in the synaptic cleft. Additionally, this bioactive molecule might promote the inhibition of the activity of the MAO-A enzyme. The red arrows (up) indicate increased levels and (down) decreased levels. The solid black arrow indicates stimulation, whereas the dashed black arrow indicates possible activation (mechanism not directly evaluated in the study). The chemical structures were drawn using ChemSketch freeware, version 14.0 from ACD/Labs.
